lutropin-choriogonadotropic hormone receptor
KEGG ortholog K04248
Symbol: LHCGR

Pathways:
* Calcium signaling pathway (map04020)
* cAMP signaling pathway (map04024)
* Neuroactive ligand-receptor interaction (map04080)
* Hormone signaling (map04081)
* map04900 (map04900)
* Ovarian steroidogenesis (map04913)
* Prolactin signaling pathway (map04917)

Diseases:
* 46,XY disorder of sex development due to testosterone secretion defect (H00608)
* Precocious puberty (H00937)
* Familial male-limited precocious puberty (H02019)

Functional classification:
* KEGG Orthology (KO) > Brite Hierarchies > Protein families: signaling and cellular processes > G protein-coupled receptors
* G protein-coupled receptors > Rhodopsin family > Peptide > Lutropin-choriogonadotropic hormone

Genes in model organisms:
* Homo sapiens (human): LHCGR
* Mus musculus (house mouse): Lhcgr
* Rattus norvegicus (rat): Lhcgr
* Danio rerio (zebrafish): lhcgr

Cross-references:
* GO: 0004964 0035472

References:
* Jia XC et al. Expression of human luteinizing hormone (LH) receptor: interaction with LH and chorionic gonadotropin from human but not equine, rat, and ovine species. Mol Endocrinol 5:759-68 (1991) PMID:1922095
